Transport systems of one family in the Transporter Classification Database (Putative transport proteins).

Post-GPI attachment protein, factor 3
  Example: P-GAP, factor 3 of Drosophila melanogaster [Animals]
  Protein: PGAP3 (Q7K0P4) - Post-GPI attachment to proteins factor 3 - Drosophila melanogaster (Fruit fly) - 8 TMS - Golgi apparatus membrane / Multi-pass membrane protein

The Per1 protein
  Example: Per1 of Saccharomyces cerevisiae [Yeast]
  Protein: E7KKW7 - Per1p - Saccharomyces cerevisiae (strain Lalvin QA23) (Baker's yeast) - 4 TMS

Together, these records describe The Post-GPI Attachment Protein-3 (P-GAP3) Family (TC 9.B.132).